Pathway: siroheme biosynthesis
Organism: Pseudoalteromonas atlantica (strain T6c / ATCC BAA-1087)

Class: Porphyrin-containing compound metabolism

Sub-pathway: precorrin-2 from uroporphyrinogen III
Step 1 of 1: Siroheme synthase, gene cysG (Patl_0417), UniProt Q15YU1, EC 2.1.1.107, 1.3.1.76, 4.99.1.4
  uroporphyrinogen III + 2 S-adenosyl-L-methionine = precorrin-2 + 2 S-adenosyl-L-homocysteine + H(+) [RHEA:32459]
  precorrin-2 + NAD(+) = sirohydrochlorin + NADH + 2 H(+) [RHEA:15613]
  siroheme + 2 H(+) = sirohydrochlorin + Fe(2+) [RHEA:24360]
  Function: Multifunctional enzyme that catalyzes the SAM-dependent methylations of uroporphyrinogen III at position C-2 and C-7 to form precorrin-2 via precorrin-1. Then it catalyzes the NAD-dependent ring dehydrogenation of precorrin-2 to yield sirohydrochlorin. Finally, it catalyzes the ferrochelation of sirohydrochlorin to yield siroheme.
  Evidence for the pathway: by sequence model

Sub-pathway: sirohydrochlorin from precorrin-2
Step 1 of 1: Siroheme synthase, gene cysG (Patl_0417), UniProt Q15YU1, EC 2.1.1.107, 1.3.1.76, 4.99.1.4
  uroporphyrinogen III + 2 S-adenosyl-L-methionine = precorrin-2 + 2 S-adenosyl-L-homocysteine + H(+) [RHEA:32459]
  precorrin-2 + NAD(+) = sirohydrochlorin + NADH + 2 H(+) [RHEA:15613]
  siroheme + 2 H(+) = sirohydrochlorin + Fe(2+) [RHEA:24360]
  Function: Multifunctional enzyme that catalyzes the SAM-dependent methylations of uroporphyrinogen III at position C-2 and C-7 to form precorrin-2 via precorrin-1. Then it catalyzes the NAD-dependent ring dehydrogenation of precorrin-2 to yield sirohydrochlorin. Finally, it catalyzes the ferrochelation of sirohydrochlorin to yield siroheme.
  Evidence for the pathway: by sequence model

Sub-pathway: siroheme from sirohydrochlorin
Step 1 of 1: Siroheme synthase, gene cysG (Patl_0417), UniProt Q15YU1, EC 2.1.1.107, 1.3.1.76, 4.99.1.4
  uroporphyrinogen III + 2 S-adenosyl-L-methionine = precorrin-2 + 2 S-adenosyl-L-homocysteine + H(+) [RHEA:32459]
  precorrin-2 + NAD(+) = sirohydrochlorin + NADH + 2 H(+) [RHEA:15613]
  siroheme + 2 H(+) = sirohydrochlorin + Fe(2+) [RHEA:24360]
  Evidence for the pathway: by sequence model
